Innate and Adaptive Immunity Linked to Recognition of Antigens Shared by Neural Crest-Derived Tumors
Innate and Adaptive Immunity Linked to Recognition of Antigens Shared by Neural Crest-Derived Tumors. Giuseppe Donato, et al. Cancers (Basel). 2020 Apr;12(4):840. PMC7226441, F2

Stem cells of the neural crest-derived tumors (NCDTs) make epithelial–mesenchymal transition (EMT) pathway reactivating together with the immunological suppression strategies useful during the embryonic life to guarantee maternal-fetal and intra-embryonic immune tolerance. The principal antigens connected to EMT in NCDTs are detailed related to the type of tumor. Moreover, NCDTs maintain a distinctive trait related to the common upregulation of the HIF (hypoxia-inducible factor) -dependent pathway. Hypoxia-inducible factor (HIF) and hypoxia response elements (HRE) are used by embryonic stem cells to modulate their own stemness. In the tumor context, HIF triggers EMT in cancer cells, both HIF and EMT favor cytokine release inducing inflammation. These actions are sustained by hypoxia, that during tumor growing increased proportional to the tumor volume, and induces HER HIF-dependent. HIF determine a dependent positive feedback loop that included NF-kB, IL-6, STAT3, favoring further cytokines are released to trigger inflammation and to impair innate immunity reactions. Both TWIST1 and TGF-β1 are, in turn, regulated by directly or indirectly binding to HER HIF-dependent. TWIST1 is able to repress expression of E-cadherin, to coordinate EMT and chemotaxis toward the chemokine SDF-1 by upregulating its receptor CXCR4. SDF1/CXCR4 is involved in the chemotactic guidance and its activation is common in the progression phase of NCDTs. Finally, both EMT and HIF pathways in NCDTs are able to induce MHC II loss of expression and gain of expression of PD-1, impairing the adaptive immunity by B and T cells function failure.

Text mining of the figure suggests these Homo sapiens genes: CDH2, CDH1, HIF1A, CXCR4, STAT3, ZEB1, APC
